Reaction: 2 (4Z,7Z,10Z,13Z)-hexadecatetraenoyl-CoA (MNXM1104955) = CoA (MNXM727276) + hentriaconta-3,6,9,12,19,22,25,28-octaene-16-one-15-oyl-CoA (MNXM97328)
Mass and charge balanced.
Compounds:
- (4Z,7Z,10Z,13Z)-hexadecatetraenoyl-CoA (MNXM1104955; chebi:233765), C37H54N7O17P3S, charge -4, SMILES CC/C=C\C/C=C\C/C=C\C/C=C\CCC(=O)SCCNC(=O)CCNC(=O)[C@H](O)C(C)(C)COP(=O)([O-])OP(=O)([O-])OC[C@H]1O[C@@H](N2C=NC3=C2N=CN=C3N)[C@H](O)[C@@H]1OP(=O)([O-])[O-]
- CoA (MNXM727276; chebi:57287), C21H32N7O16P3S, charge -4, SMILES CC(C)(COP(=O)([O-])OP(=O)([O-])OC[C@H]1O[C@@H](N2C=NC3=C2N=CN=C3N)[C@H](O)[C@@H]1OP(=O)([O-])[O-])[C@@H](O)C(=O)NCCC(=O)NCCS
- hentriaconta-3,6,9,12,19,22,25,28-octaene-16-one-15-oyl-CoA (MNXM97328; seedM:cpd24240), C53H76N7O18P3S, charge -4, SMILES CC/C=C\C/C=C\C/C=C\C/C=C\CCC(=O)C(C/C=C\C/C=C\C/C=C\C/C=C\CC)C(=O)SCCNC(=O)CCNC(=O)[C@H](O)C(C)(C)COP(=O)([O-])OP(=O)([O-])OC[C@H]1O[C@@H](N2C=NC3=C(N)N=CN=C32)[C@H](O)[C@@H]1OP(=O)([O-])[O-]

The same reaction in each source database:
- ModelSEED: 2 hexadeca-4,7,10,13-tetraene-1-oyl-CoA = CoA + hentriaconta-3,6,9,12,19,22,25,28-octaene-16-one-15-oyl-CoA

Names: hexadeca-3,6,9,12-tetraene-16-oyl-CoA hexadeca-3,6,9,12-tetraene-16-oate transferase; RXN-13245.c
EC numbers: 2.3.1.-
Source identifiers: ModelSEED rxn23503
MetaNetX MNXR176633
